Pathway figure: Pathway analysis reveals the dysregulated expression of apoptosis-inducing genes
Paper: Cytotoxicity and Transcriptomic Analyses of Biogenic Palladium Nanoparticles in Human Ovarian Cancer Cells (SKOV3). Sangiliyandi Gurunathan, et al. Nanomaterials (Basel). 2019 May;9(5):787. PMC6566439, F11

Caption: Pathway analysis reveals the dysregulated expression of apoptosis-inducing genes. (A) Kyoto Encyclopedia of Genes and Genomes (KEGG) analysis showing interconnected genes in the biological pathways. Red and blue colors represent genes respectively up- and downregulated by palladium nanoparticles (PdNPs). (B) Gene set enrichment analysis (GSEA) showing enriched pathways with both up- and downregulated genes. Note that DNA repair and apoptosis pathways were both detected within the differentially expressed genes (DEGs). (C) GeneMANIA analysis showing the gene co-expression network (grey lines) and protein–protein interactions (light green lines) in the KEGG pathways (oxidative phosphorylation and MAPK signaling pathway).
